Difenoconazole
KEGG compound C18459

## Properties
  Formula: C19H17Cl2N3O3
  Exact mass: 405.0647
  Mol weight: 406.26

## Classification
  Pesticides > Pesticides > Fungicides > Conazole fungicides

## Cross-references
  CAS: 119446-68-3
  PubChem: 124489133
